Target: Interleukin-6 receptor, α subunit
Class: catalytic receptor
Family: IL-6 receptor family
Genes: human IL6R; mouse Il6ra; rat Il6r

Ligands:
1. Endogenous: IL-6 [IL6] (agonist, selective; pKd 9.4; human; IL6R) expressed stably in murine NIH/3T3 fibroblasts.exhibited a single class of binding sites for 125I-labeled recombinant human interleukin-6 (125I-rhIL-6) (Kd = 440 pM, 20,000 receptors per cell).; PMID 1995637)
2. Approved drug: sarilumab (antibody, binding; pKd 10.6-11.1; human)